# Esyt1 (extended synaptotagmin-like protein 1)

Organism: Mus musculus
Source: PhosphoSitePlus regulatory sites

Modified sites with a known effect (1):
- S314 phosphorylation: QDVAQLRsPLPRGII | function: molecular association, regulation | protein binding: GLUT4 (induced) | note: activates insulin-dependent glucose uptake | PMID 19255425

Protein type: Membrane protein, integral; Membrane protein, multi-pass
UniProt: Q3U7R1
